iMM1415: Hyaluronan Metabolism
Organism: Mus musculus
5 reactions and 6 genes.

- H2O + Hyaluronan → D-Glucuronate + Hyaluronan degradation product 1 in the lysosome. Beta-glucuronidase, lysosomal, encoded by Gusb. MetaNetX MNXR100162.
- H2O + Hyaluronan degradation product 1 → N-Acetyl-D-glucosamine + Hyaluronan biosynthesis, precursor 1 in the lysosome. Beta-N-acetylhexosaminidase, lysosomal, encoded by (Hexa and Hexb) or Hexa or Hexb. MetaNetX MNXR101827.
- 2 H2O + Hyaluronan biosynthesis, precursor 1 → N-Acetyl-D-glucosamine + D-Glucuronate in the lysosome. Beta-glucuronidase, lysosomal, encoded by Gusb. MetaNetX MNXR100163.
- UDP-N-acetyl-D-glucosamine [cytosol] + UDP-D-glucuronate [cytosol] → 2 H+ [cytosol] + Hyaluronan biosynthesis, precursor 1 [extracellular space] + 2 UDP C9H11N2O12P2 [cytosol]. Hyaluronan synthase, encoded by Has3 or Has1 or Has3 or Has2. MetaNetX MNXR100558.
- Hyaluronan biosynthesis, precursor 1 [extracellular space] + UDP-N-acetyl-D-glucosamine [cytosol] + UDP-D-glucuronate [cytosol] → 2 H+ [cytosol] + Hyaluronan [extracellular space] + 2 UDP C9H11N2O12P2 [cytosol]. Hyaluronan synthase, encoded by Has3 or Has1 or Has3 or Has2. MetaNetX MNXR100559.